Reaction catalysed:
- 6-demethylsterigmatocystin + S-adenosyl-L-methionine = sterigmatocystin + S-adenosyl-L-homocysteine + H(+)
Rhea reactions: 6-demethylsterigmatocystin + S-adenosyl-L-methionine = sterigmatocystin + S-adenosyl-L-homocysteine + H(+) (RHEA:11504)
Pathways recorded on its proteins:
- Mycotoxin biosynthesis; aflatoxin biosynthesis (2)
- Mycotoxin biosynthesis; sterigmatocystin biosynthesis (1)

Swiss-Prot proteins (3 in 3 organisms):
- Aspergillus flavus (strain ATCC 200026 / FGSC A1120 / IAM 13836 / NRRL 3357 / JCM 12722 / SRRC 167): omtB (Q9P900)
- Aspergillus nidulans (strain FGSC A4 / ATCC 38163 / CBS 112.46 / NRRL 194 / M139) (Emericella nidulans): P9WEP8
- Aspergillus parasiticus (strain ATCC 56775 / NRRL 5862 / SRRC 143 / SU-1): aflO (Q9UQY0)

This is EC 2.1.1.109, demethylsterigmatocystin 6-O-methyltransferase.
Class: Transferases (EC 2.-.-.-) > Transferring one-carbon groups (EC 2.1.-.-) > Methyltransferases (EC 2.1.1.-)
Comments:
- Dihydrodemethylsterigmatocystin can also act as acceptor.
- Involved in the biosynthesis of aflatoxins in fungi.
